Organism: Prochlorococcus marinus (strain MIT 9515)

Sub-pathway: protoheme from protoporphyrin-IX
Step 1 of 1: Ferrochelatase, gene hemH (P9515_05891), UniProt A2BVI7, EC 4.98.1.1
  heme b + 2 H(+) = protoporphyrin IX + Fe(2+) [RHEA:22584]
  Location: Cytoplasm
  Evidence for the pathway: by sequence model

Pathway: protoheme biosynthesis (porphyrin-containing compound metabolism) in Prochlorococcus marinus (strain MIT 9515).
